AMP biosynthesis via salvage pathway in Leuconostoc mesenteroides subsp. mesenteroides (strain ATCC 8293 / DSM 20343 / BCRC 11652 / CCM 1803 / JCM 6124 / NCDO 523 / NBRC 100496 / NCIMB 8023 / NCTC 12954 / NRRL B-1118 / 37Y)

Class: Purine metabolism

Sub-pathway: AMP from ADP
Step 1 of 1: Adenylate kinase, gene adk (LEUM_0216), UniProt Q03ZM5, EC 2.7.4.3
  AMP + ATP = 2 ADP [RHEA:12973]
  Location: Cytoplasm
  Evidence for the pathway: by sequence model

Sub-pathway: AMP from adenine
Step 1 of 1: Adenine phosphoribosyltransferase, gene apt (LEUM_1473), UniProt Q03W57, EC 2.4.2.7
  AMP + diphosphate = 5-phospho-alpha-D-ribose 1-diphosphate + adenine [RHEA:16609]
  Location: Cytoplasm
  Evidence for the pathway: by sequence model
